Organism: Methanosarcina mazei (strain ATCC BAA-159 / DSM 3647 / Goe1 / Go1 / JCM 11833 / OCM 88) (Methanosarcina frisia)

Sub-pathway: NAD(+) from deamido-NAD(+) (ammonia route)
Step 1 of 1: NH(3)-dependent NAD(+) synthetase, gene nadE (MM_0446), UniProt Q8PZP6, EC 6.3.1.5
  deamido-NAD(+) + NH4(+) + ATP = AMP + diphosphate + NAD(+) + H(+) [RHEA:21188]
  Evidence for the pathway: by sequence model

Sub-pathway: NAD(+) from nicotinamide D-ribonucleotide
Step 1 of 1: Nicotinamide-nucleotide adenylyltransferase, gene MM_0626, UniProt Q8PZ68, EC 2.7.7.1
  beta-nicotinamide D-ribonucleotide + ATP + H(+) = diphosphate + NAD(+) [RHEA:21360]
  Location: Cytoplasm
  Evidence for the pathway: by sequence model

Sub-pathway: iminoaspartate from L-aspartate (dehydrogenase route)
Step 1 of 1: L-aspartate dehydrogenase, gene nadX (MM_2072), UniProt Q8PV99, EC 1.4.1.21
  L-aspartate + NADP(+) + H2O = oxaloacetate + NH4(+) + NADPH + H(+) [RHEA:11784]
  L-aspartate + NAD(+) + H2O = oxaloacetate + NH4(+) + NADH + H(+) [RHEA:11788]
  Evidence for the pathway: by sequence model

Sub-pathway: nicotinate D-ribonucleotide from nicotinate
Step 1 of 1: Nicotinate phosphoribosyltransferase, gene pncB (MM_3086), UniProt Q8PSJ3, EC 6.3.4.21
  5-phospho-alpha-D-ribose 1-diphosphate + nicotinate + ATP + H2O = nicotinate beta-D-ribonucleotide + ADP + phosphate + diphosphate [RHEA:36163]
  Function: Catalyzes the synthesis of beta-nicotinate D-ribonucleotide from nicotinate and 5-phospho-D-ribose 1-phosphate at the expense of ATP.
  Evidence for the pathway: by sequence model

Sub-pathway: quinolinate from iminoaspartate
Step 1 of 1: Quinolinate synthase, gene nadA (MM_2073), UniProt Q8PV98, EC 2.5.1.72
  iminosuccinate + dihydroxyacetone phosphate => quinolinate + phosphate + 2 H2O + H(+) [RHEA:25888]
  Cofactors: [4Fe-4S] cluster
  Location: Cytoplasm
  Function: Catalyzes the condensation of iminoaspartate with dihydroxyacetone phosphate to form quinolinate.
  Evidence for the pathway: by sequence model

Pathway: NAD(+) biosynthesis (cofactor biosynthesis) in Methanosarcina mazei (strain ATCC BAA-159 / DSM 3647 / Goe1 / Go1 / JCM 11833 / OCM 88) (Methanosarcina frisia).
